pirinixic acid (part 4 of 8)
Homo sapiens, Comparative Toxicogenomics Database, MeSH C006253

- [pirinixic acid binds to and results in increased activity of PPARA protein] which results in decreased expression of GRPR mRNA (PMID 19710929)
- [pirinixic acid binds to and results in increased activity of PPARA protein] which results in decreased expression of GSTO2 mRNA (PMID 19710929)
- [pirinixic acid binds to and results in increased activity of PPARA protein] which results in increased expression of GTF3C4 mRNA (PMID 19710929)
- [pirinixic acid binds to and results in increased activity of PPARA protein] which results in increased expression of GTPBP10 mRNA (PMID 19710929)
- [pirinixic acid binds to and results in increased activity of PPARA protein] which results in decreased expression of GUCY1A1 mRNA (PMID 19710929)
- [pirinixic acid binds to and results in increased activity of PPARA protein] which results in increased expression of GUCY2D mRNA (PMID 19710929)
- [pirinixic acid binds to and results in increased activity of PPARA protein] which results in decreased expression of GUK1 mRNA (PMID 19710929)
- [pirinixic acid binds to and results in increased activity of PPARA protein] which results in decreased expression of GULP1 mRNA (PMID 19710929)
- [pirinixic acid binds to and results in increased activity of PPARA protein] which results in decreased expression of H1-0 mRNA (PMID 19710929)
- [pirinixic acid binds to and results in increased activity of PPARA protein] which results in decreased expression of H1-6 mRNA (PMID 19710929)
- [pirinixic acid binds to and results in increased activity of PPARA protein] which results in decreased expression of H2BC10 mRNA (PMID 19710929)
- [pirinixic acid binds to and results in increased activity of PPARA protein] which results in decreased expression of H3-3B mRNA (PMID 19710929)
- [pirinixic acid binds to and results in increased activity of PPARA protein] which results in increased expression of H3C2 mRNA (PMID 19710929)
- [pirinixic acid binds to and results in increased activity of PPARA protein] which results in decreased expression of H4C1 mRNA (PMID 19710929)
- [pirinixic acid binds to and results in increased activity of PPARA protein] which results in decreased expression of HAAO mRNA (PMID 19710929)
- [pirinixic acid binds to and results in increased activity of PPARA protein] which results in decreased expression of HABP2 mRNA (PMID 19710929)
- [pirinixic acid binds to and results in increased activity of PPARA protein] which results in increased expression of HACL1 mRNA (PMID 19710929)
- [pirinixic acid binds to and results in increased activity of PPARA protein] which results in increased expression of HACL2 mRNA (PMID 19710929)
- [pirinixic acid binds to and results in increased activity of PPARA protein] which results in decreased expression of HAPLN3 mRNA (PMID 19710929)
- [pirinixic acid binds to and results in increased activity of PPARA protein] which results in decreased expression of HAUS4 mRNA (PMID 19710929)
- [pirinixic acid binds to and results in increased activity of PPARA protein] which results in decreased expression of HBP1 mRNA (PMID 19710929)
- [pirinixic acid binds to and results in increased activity of PPARA protein] which results in decreased expression of HCFC2 mRNA (PMID 19710929)
- [pirinixic acid binds to and results in increased activity of PPARA protein] which results in decreased expression of HCRTR1 mRNA (PMID 19710929)
- [pirinixic acid binds to and results in increased activity of PPARA protein] which results in decreased expression of HDAC11 mRNA (PMID 19710929)
- [pirinixic acid binds to and results in increased activity of PPARA protein] which results in increased expression of HDHD5 mRNA (PMID 19710929)
- [pirinixic acid binds to and results in increased activity of PPARA protein] which results in increased expression of HECA mRNA (PMID 19710929)
- [pirinixic acid binds to and results in increased activity of PPARA protein] which results in decreased expression of HELLS mRNA (PMID 19710929)
- [pirinixic acid binds to and results in increased activity of PPARA protein] which results in decreased expression of HERC4 mRNA (PMID 19710929)
- [pirinixic acid binds to and results in increased activity of PPARA protein] which results in decreased expression of HES2 mRNA (PMID 19710929)
- [pirinixic acid binds to and results in increased activity of PPARA protein] which results in increased expression of HIC2 mRNA (PMID 19710929)
- [pirinixic acid binds to and results in increased activity of PPARA protein] which results in increased expression of HIGD1A mRNA (PMID 19710929)
- [pirinixic acid binds to and results in increased activity of PPARA protein] which results in decreased expression of HLA-DRA mRNA (PMID 19710929)
- [pirinixic acid binds to and results in increased activity of PPARA protein] which results in increased expression of HLX mRNA (PMID 19710929)
- [pirinixic acid binds to and results in increased activity of PPARA protein] which results in increased expression of HM13 mRNA (PMID 19710929)
- [pirinixic acid binds to and results in increased activity of PPARA protein] which results in increased expression of HMGCS2 mRNA (PMID 19710929)
- [pirinixic acid binds to and results in increased activity of PPARA protein] which results in increased expression of HMGXB3 mRNA (PMID 19710929)
- [pirinixic acid binds to and results in increased activity of PPARA protein] which results in decreased expression of HOMER2 mRNA (PMID 19710929)
- [pirinixic acid binds to and results in increased activity of PPARA protein] which results in decreased expression of HOXC4 mRNA (PMID 19710929)
- [pirinixic acid binds to and results in increased activity of PPARA protein] which results in increased expression of HOXD11 mRNA (PMID 19710929)
- [pirinixic acid binds to and results in increased activity of PPARA protein] which results in increased expression of HPDL mRNA (PMID 19710929)
- [pirinixic acid binds to and results in increased activity of PPARA protein] which results in decreased expression of HPR mRNA (PMID 19710929)
- [pirinixic acid binds to and results in increased activity of PPARA protein] which results in decreased expression of HRG mRNA (PMID 19710929)
- [pirinixic acid binds to and results in increased activity of PPARA protein] which results in increased expression of HSPB9 mRNA (PMID 19710929)
- [pirinixic acid binds to and results in increased activity of PPARA protein] which results in increased expression of HUNK mRNA (PMID 19710929)
- [pirinixic acid binds to and results in increased activity of PPARA protein] which results in decreased expression of HYAL3 mRNA (PMID 19710929)
- [pirinixic acid binds to and results in increased activity of PPARA protein] which results in decreased expression of HYCC1 mRNA (PMID 19710929)
- [pirinixic acid binds to and results in increased activity of PPARA protein] which results in increased expression of IBTK mRNA (PMID 19710929)
- [pirinixic acid binds to and results in increased activity of PPARA protein] which results in increased expression of ICE2 mRNA (PMID 19710929)
- [pirinixic acid binds to and results in increased activity of PPARA protein] which results in decreased expression of ID1 mRNA (PMID 19710929)
- [pirinixic acid binds to and results in increased activity of PPARA protein] which results in decreased expression of ID3 mRNA (PMID 19710929)
- [pirinixic acid binds to and results in increased activity of PPARA protein] which results in decreased expression of IDH2 mRNA (PMID 19710929)
- [pirinixic acid binds to and results in increased activity of PPARA protein] which results in decreased expression of IER2 mRNA (PMID 19710929)
- [pirinixic acid binds to and results in increased activity of PPARA protein] which results in increased expression of IFFO2 mRNA (PMID 19710929)
- [pirinixic acid binds to and results in increased activity of PPARA protein] which results in increased expression of IFIT1 mRNA (PMID 19710929)
- [pirinixic acid binds to and results in increased activity of PPARA protein] which results in increased expression of IFIT2 mRNA (PMID 19710929)
- [pirinixic acid binds to and results in increased activity of PPARA protein] which results in decreased expression of IFITM2 mRNA (PMID 19710929)
- [pirinixic acid binds to and results in increased activity of PPARA protein] which results in decreased expression of IFT122 mRNA (PMID 19710929)
- [pirinixic acid binds to and results in increased activity of PPARA protein] which results in decreased expression of IFT52 mRNA (PMID 19710929)
- [pirinixic acid binds to and results in increased activity of PPARA protein] which results in decreased expression of IGF2BP2 mRNA (PMID 19710929)
- [pirinixic acid binds to and results in increased activity of PPARA protein] which results in increased expression of IGF2BP3 mRNA (PMID 19710929)
- [pirinixic acid binds to and results in increased activity of PPARA protein] which results in decreased expression of IGSF8 mRNA (PMID 19710929)
- [pirinixic acid binds to and results in increased activity of PPARA protein] which results in increased expression of IL18R1 mRNA (PMID 19710929)
- pirinixic acid inhibits the reaction [IL1B protein results in increased expression of RIPK2 mRNA] (PMID 19693652)
- pirinixic acid inhibits the reaction [IL1B protein results in increased expression of VCAM1 mRNA] (PMID 19693652)
- pirinixic acid promotes the reaction [IL1B protein results in increased expression of NPHS1 mRNA] (PMID 16288986)
- [pirinixic acid binds to and results in increased activity of PPARA protein] which results in decreased expression of IL1R2 mRNA (PMID 19710929)
- [pirinixic acid binds to and results in increased activity of PPARA protein] which results in decreased expression of IL1RL1 mRNA (PMID 19710929)
- [pirinixic acid binds to and results in increased activity of PPARA protein] which results in decreased expression of IL1RN mRNA (PMID 19710929)
- [pirinixic acid binds to and results in increased activity of PPARA protein] which results in increased expression of IL21 mRNA (PMID 19710929)
- [pirinixic acid binds to and results in increased activity of PPARA protein] which results in decreased expression of IL22RA2 mRNA (PMID 19710929)
- [pirinixic acid binds to and results in increased activity of PPARA protein] which results in decreased expression of IL36A mRNA (PMID 19710929)
- [pirinixic acid binds to and results in increased activity of PPARA protein] which results in decreased expression of IL7 mRNA (PMID 19710929)
- [pirinixic acid binds to and results in increased activity of PPARA protein] which results in decreased expression of ILK mRNA (PMID 19710929)
- [pirinixic acid binds to and results in increased activity of PPARA protein] which results in increased expression of INHBB mRNA (PMID 19710929)
- [pirinixic acid binds to and results in increased activity of PPARA protein] which results in decreased expression of INPP5K mRNA (PMID 19710929)
- [pirinixic acid binds to and results in increased activity of PPARA protein] which results in decreased expression of INSYN2A mRNA (PMID 19710929)
- [pirinixic acid binds to and results in increased activity of PPARA protein] which results in increased expression of INTS4 mRNA (PMID 19710929)
- [pirinixic acid binds to and results in increased activity of PPARA protein] which results in increased expression of IPO4 mRNA (PMID 19710929)
- [pirinixic acid binds to and results in increased activity of PPARA protein] which results in decreased expression of IQGAP1 mRNA (PMID 19710929)
- [pirinixic acid binds to and results in increased activity of PPARA protein] which results in decreased expression of IRAK1BP1 mRNA (PMID 19710929)
- [pirinixic acid binds to and results in increased activity of PPARA protein] which results in decreased expression of IRF6 mRNA (PMID 19710929)
- [pirinixic acid binds to and results in increased activity of PPARA protein] which results in increased expression of IRF8 mRNA (PMID 19710929)
- [pirinixic acid binds to and results in increased activity of PPARA protein] which results in increased expression of ITGA6 mRNA (PMID 19710929)
- [pirinixic acid binds to and results in increased activity of PPARA protein] which results in decreased expression of ITGB1BP1 mRNA (PMID 19710929)
- [pirinixic acid binds to and results in increased activity of PPARA protein] which results in increased expression of ITGB2 mRNA (PMID 19710929)
- [pirinixic acid binds to and results in increased activity of PPARA protein] which results in increased expression of ITGB6 mRNA (PMID 19710929)
- [pirinixic acid binds to and results in increased activity of PPARA protein] which results in decreased expression of ITIH4 mRNA (PMID 19710929)
- [pirinixic acid binds to and results in increased activity of PPARA protein] which results in decreased expression of ITPA mRNA (PMID 19710929)
- [pirinixic acid binds to and results in increased activity of PPARA protein] which results in increased expression of JARID2 mRNA (PMID 19710929)
- [pirinixic acid binds to and results in increased activity of PPARA protein] which results in decreased expression of JPT1 mRNA (PMID 19710929)
- pirinixic acid inhibits the reaction [Tetradecanoylphorbol Acetate results in increased expression of JUN mRNA] (PMID 17360982)
- pirinixic acid inhibits the reaction [Tetradecanoylphorbol Acetate results in increased expression of JUN protein] (PMID 17360982)
- [pirinixic acid binds to and results in increased activity of PPARA protein] which results in decreased expression of JUP mRNA (PMID 19710929)
- [pirinixic acid binds to and results in increased activity of PPARA protein] which results in increased expression of KANK1 mRNA (PMID 19710929)
- [pirinixic acid binds to and results in increased activity of PPARA protein] which results in increased expression of KAT14 mRNA (PMID 19710929)
- [pirinixic acid binds to and results in increased activity of PPARA protein] which results in decreased expression of KAT5 mRNA (PMID 19710929)
- [pirinixic acid binds to and results in increased activity of PPARA protein] which results in decreased expression of KATNAL2 mRNA (PMID 19710929)
- [pirinixic acid binds to and results in increased activity of PPARA protein] which results in decreased expression of KCNJ8 mRNA (PMID 19710929)
- [pirinixic acid binds to and results in increased activity of PPARA protein] which results in decreased expression of KDM8 mRNA (PMID 19710929)
- [pirinixic acid binds to and results in increased activity of PPARA protein] which results in increased expression of KEAP1 mRNA (PMID 19710929)
- [pirinixic acid binds to and results in increased activity of PPARA protein] which results in decreased expression of KHDRBS3 mRNA (PMID 19710929)
- [pirinixic acid binds to and results in increased activity of PPARA protein] which results in decreased expression of KIF4A mRNA (PMID 19710929)
- [pirinixic acid binds to and results in increased activity of PPARA protein] which results in increased expression of KLF10 mRNA (PMID 19710929)
- [pirinixic acid binds to and results in increased activity of PPARA protein] which results in increased expression of KLF11 mRNA (PMID 19710929)
- [pirinixic acid binds to and results in increased activity of PPARA protein] which results in decreased expression of KLF3 mRNA (PMID 19710929)
- [pirinixic acid binds to and results in increased activity of PPARA protein] which results in decreased expression of KLF6 mRNA (PMID 19710929)
- [pirinixic acid binds to and results in increased activity of PPARA protein] which results in decreased expression of KLHDC3 mRNA (PMID 19710929)
- [pirinixic acid binds to and results in increased activity of PPARA protein] which results in increased expression of KLHDC7A mRNA (PMID 19710929)
- [pirinixic acid binds to and results in increased activity of PPARA protein] which results in decreased expression of KLHL17 mRNA (PMID 19710929)
- [pirinixic acid binds to and results in increased activity of PPARA protein] which results in increased expression of KLHL36 mRNA (PMID 19710929)
- [pirinixic acid binds to and results in increased activity of PPARA protein] which results in increased expression of KLHL8 mRNA (PMID 19710929)
- [pirinixic acid binds to and results in increased activity of PPARA protein] which results in increased expression of KLRK1 mRNA (PMID 19710929)
- [pirinixic acid binds to and results in increased activity of PPARA protein] which results in decreased expression of KPNB1 mRNA (PMID 19710929)
- [pirinixic acid binds to and results in increased activity of PPARA protein] which results in decreased expression of KPTN mRNA (PMID 19710929)
- [pirinixic acid binds to and results in increased activity of PPARA protein] which results in increased expression of KRAS mRNA (PMID 19710929)
- [pirinixic acid binds to and results in increased activity of PPARA protein] which results in decreased expression of KRT222 mRNA (PMID 19710929)
- [pirinixic acid binds to and results in increased activity of PPARA protein] which results in decreased expression of KRT4 mRNA (PMID 19710929)
- [pirinixic acid binds to and results in increased activity of PPARA protein] which results in decreased expression of KYAT3 mRNA (PMID 19710929)
- [pirinixic acid binds to and results in increased activity of PPARA protein] which results in increased expression of LAG3 mRNA (PMID 19710929)
- [pirinixic acid binds to and results in increased activity of PPARA protein] which results in increased expression of LAMA4 mRNA (PMID 19710929)
- [pirinixic acid binds to and results in increased activity of PPARA protein] which results in decreased expression of LAMA5 mRNA (PMID 19710929)
- [pirinixic acid binds to and results in increased activity of PPARA protein] which results in decreased expression of LAS1L mRNA (PMID 19710929)
- [pirinixic acid binds to and results in increased activity of PPARA protein] which results in decreased expression of LAT2 mRNA (PMID 19710929)
- [pirinixic acid binds to and results in increased activity of PPARA protein] which results in decreased expression of LCN12 mRNA (PMID 19710929)
- [pirinixic acid binds to and results in increased activity of PPARA protein] which results in decreased expression of LECT2 mRNA (PMID 19710929)
- [pirinixic acid binds to and results in increased activity of PPARA protein] which results in increased expression of LEPR mRNA (PMID 19710929)
- [pirinixic acid binds to and results in increased activity of PPARA protein] which results in decreased expression of LGALS3 mRNA (PMID 19710929)
- [pirinixic acid binds to and results in increased activity of PPARA protein] which results in increased expression of LGALS8 mRNA (PMID 19710929)
- [pirinixic acid binds to and results in increased activity of PPARA protein] which results in increased expression of LGI1 mRNA (PMID 19710929)
- [pirinixic acid binds to and results in increased activity of PPARA protein] which results in increased expression of LGR6 mRNA (PMID 19710929)
- [pirinixic acid binds to and results in increased activity of PPARA protein] which results in increased expression of LIAS mRNA (PMID 19710929)
- [pirinixic acid binds to and results in increased activity of PPARA protein] which results in increased expression of LIM2 mRNA (PMID 19710929)
- [pirinixic acid binds to and results in increased activity of PPARA protein] which results in decreased expression of LIME1 mRNA (PMID 19710929)
- [pirinixic acid binds to and results in increased activity of PPARA protein] which results in decreased expression of LINGO2 mRNA (PMID 19710929)
- [pirinixic acid binds to and results in increased activity of PPARA protein] which results in increased expression of LIPC mRNA (PMID 19710929)
- [pirinixic acid binds to and results in increased activity of PPARA protein] which results in increased expression of LITAF mRNA (PMID 19710929)
- [pirinixic acid binds to and results in increased activity of PPARA protein] which results in decreased expression of LMBR1L mRNA (PMID 19710929)
- [pirinixic acid binds to and results in increased activity of PPARA protein] which results in decreased expression of LMNA mRNA (PMID 19710929)
- [pirinixic acid binds to and results in increased activity of PPARA protein] which results in decreased expression of LMO4 mRNA (PMID 19710929)
- [pirinixic acid binds to and results in increased activity of PPARA protein] which results in decreased expression of LPAR4 mRNA (PMID 19710929)
- [pirinixic acid binds to and results in increased activity of PPARA protein] which results in increased expression of LPCAT1 mRNA (PMID 19710929)
- [pirinixic acid binds to and results in increased activity of PPARA protein] which results in decreased expression of LRCH1 mRNA (PMID 19710929)
- [pirinixic acid binds to and results in increased activity of PPARA protein] which results in increased expression of LRCH3 mRNA (PMID 19710929)
- [pirinixic acid binds to and results in increased activity of PPARA protein] which results in increased expression of LRP5 mRNA (PMID 19710929)
- [pirinixic acid binds to and results in increased activity of PPARA protein] which results in increased expression of LRP6 mRNA (PMID 19710929)
- [pirinixic acid binds to and results in increased activity of PPARA protein] which results in decreased expression of LRRC61 mRNA (PMID 19710929)
- [pirinixic acid binds to and results in increased activity of PPARA protein] which results in decreased expression of LRRC8D mRNA (PMID 19710929)
- [pirinixic acid binds to and results in increased activity of PPARA protein] which results in decreased expression of LRRK2 mRNA (PMID 19710929)
- [pirinixic acid binds to and results in increased activity of PPARA protein] which results in decreased expression of LRRN2 mRNA (PMID 19710929)
- [pirinixic acid binds to and results in increased activity of PPARA protein] which results in increased expression of LRRN4 mRNA (PMID 19710929)
- [pirinixic acid binds to and results in increased activity of PPARA protein] which results in increased expression of LTBP1 mRNA (PMID 19710929)
- [pirinixic acid binds to and results in increased activity of PPARA protein] which results in increased expression of LTV1 mRNA (PMID 19710929)
- [pirinixic acid binds to and results in increased activity of PPARA protein] which results in decreased expression of LY75 mRNA (PMID 19710929)
- [pirinixic acid binds to and results in increased activity of PPARA protein] which results in increased expression of LY75 mRNA (PMID 19710929)
- [pirinixic acid binds to and results in increased activity of PPARA protein] which results in increased expression of LY86 mRNA (PMID 19710929)
- [pirinixic acid binds to and results in increased activity of PPARA protein] which results in increased expression of LYRM1 mRNA (PMID 19710929)
- [pirinixic acid binds to and results in increased activity of PPARA protein] which results in decreased expression of MAD1L1 mRNA (PMID 19710929)
- [pirinixic acid binds to and results in increased activity of PPARA protein] which results in decreased expression of MAF mRNA (PMID 19710929)
- [pirinixic acid binds to and results in increased activity of PPARA protein] which results in decreased expression of MAFB mRNA (PMID 19710929)
- [pirinixic acid binds to and results in increased activity of PPARA protein] which results in decreased expression of MAGED1 mRNA (PMID 19710929)
- [pirinixic acid binds to and results in increased activity of PPARA protein] which results in increased expression of MAML1 mRNA (PMID 19710929)
- [pirinixic acid binds to and results in increased activity of PPARA protein] which results in increased expression of MAML2 mRNA (PMID 19710929)
- [pirinixic acid binds to and results in increased activity of PPARA protein] which results in decreased expression of MAN2A1 mRNA (PMID 19710929)
- [pirinixic acid binds to and results in increased activity of PPARA protein] which results in increased expression of MAN2B2 mRNA (PMID 19710929)
- [pirinixic acid binds to and results in increased activity of PPARA protein] which results in increased expression of MAP3K14 mRNA (PMID 19710929)
- [pirinixic acid binds to and results in increased activity of PPARA protein] which results in decreased expression of MAP3K20 mRNA (PMID 19710929)
- [pirinixic acid binds to and results in increased activity of PPARA protein] which results in decreased expression of MAP3K3 mRNA (PMID 19710929)
- [pirinixic acid binds to and results in increased activity of PPARA protein] which results in increased expression of MAP3K8 mRNA (PMID 19710929)
- [Betulinic Acid co-treated with pirinixic acid] results in decreased phosphorylation of MAPK1 protein (PMID 39067772)
- [Betulinic Acid co-treated with pirinixic acid] results in decreased phosphorylation of MAPK3 protein (PMID 39067772)
- [pirinixic acid binds to and results in increased activity of PPARA protein] which results in increased expression of MAPK8IP1 mRNA (PMID 19710929)
- [pirinixic acid binds to and results in increased activity of PPARA protein] which results in decreased expression of MARCKSL1 mRNA (PMID 19710929)
- [pirinixic acid binds to and results in increased activity of PPARA protein] which results in decreased expression of MARK2 mRNA (PMID 19710929)
- [pirinixic acid binds to and results in increased activity of PPARA protein] which results in increased expression of MARS2 mRNA (PMID 19710929)
- [pirinixic acid binds to and results in increased activity of PPARA protein] which results in decreased expression of MAT2A mRNA (PMID 19710929)
- [pirinixic acid binds to and results in increased activity of PPARA protein] which results in increased expression of MAU2 mRNA (PMID 19710929)
- [pirinixic acid binds to and results in increased activity of PPARA protein] which results in increased expression of MBD4 mRNA (PMID 19710929)
- [pirinixic acid binds to and results in increased activity of PPARA protein] which results in increased expression of MBIP mRNA (PMID 19710929)
- [pirinixic acid binds to and results in increased activity of PPARA protein] which results in increased expression of MBL2 mRNA (PMID 19710929)
- [pirinixic acid binds to and results in increased activity of PPARA protein] which results in increased expression of MBTPS1 mRNA (PMID 19710929)
- [pirinixic acid binds to and results in increased activity of PPARA protein] which results in decreased expression of MCAM mRNA (PMID 19710929)
